MNXR205882: reaction in the MetaNetX namespace

Reaction: PMF (MNXM01) [side 1] + lactulose (MNXM727315) [side 1] = PMF (MNXM01) [side 2] + lactulose (MNXM727315) [side 2]
Mass and charge balanced. Transport between compartments.
Compounds:
- PMF (MNXM01; mnx:PMF), H, charge 1, SMILES [H+]
- lactulose (MNXM727315; chebi:6359), C12H22O11, charge 0, SMILES OC[C@H]1O[C@@H](O[C@@H]2[C@@H](CO)O[C@](O)(CO)[C@H]2O)[C@H](O)[C@@H](O)[C@H]1O

The same reaction in each source database:
- VMH LACTLt: h [extracellular] + Lactulose [extracellular] => h [cytosol] + Lactulose [cytosol]
- VMH LACTLtpp: h [periplasm] + Lactulose [periplasm] => h [cytosol] + Lactulose [cytosol]
